MNXR162106: Phospholipase D (20:5(5Z,8Z,11Z,14Z,17Z)/20:5(5Z,8Z,11Z,14Z,17Z)) (phosphatidylcholine)

Reaction: 1-5,8,11,14,17-eicosapentaenoyl-2-5,8,11,14,17-eicosapentaenoyl-sn-glycerol-3-phosphate (MNXM1093571) + choline (MNXM90) = Phosphatidylcholine(20:5(5Z,8Z,11Z,14Z,17Z)/20:5(5Z,8Z,11Z,14Z,17Z)) (MNXM1093792) + H2O (WATER)
Not balanced or not checked.
Compounds:
- 1-5,8,11,14,17-eicosapentaenoyl-2-5,8,11,14,17-eicosapentaenoyl-sn-glycerol-3-phosphate (MNXM1093571; biggM:pa205n3)
- choline (MNXM90; chebi:15354), C5H14NO, charge 1, SMILES C[N+](C)(C)CCO
- Phosphatidylcholine(20:5(5Z,8Z,11Z,14Z,17Z)/20:5(5Z,8Z,11Z,14Z,17Z)) (MNXM1093792; biggM:pc205n3)
- H2O (WATER; mnx:WATER), H2O, charge 0, SMILES [H]O[H]

The same reaction in each source database:
- BiGG PLDPC_EPA_EPA_c (Phospholipase D (20:5(5Z,8Z,11Z,14Z,17Z)/20:5(5Z,8Z,11Z,14Z,17Z)) (phosphatidylcholine)): Choline C5H14NO + H+ + 1-5,8,11,14,17-eicosapentaenoyl-2-5,8,11,14,17-eicosapentaenoyl-sn-glycerol-3-phosphate = H2O H2O + Phosphatidylcholine(20:5(5Z,8Z,11Z,14Z,17Z)/20:5(5Z,8Z,11Z,14Z,17Z))
